Curated chemical-gene interactions, Comparative Toxicogenomics Database (part 8 of 12)
Organism: Homo sapiens

- [INS protein co-treated with Dexamethasone co-treated with 1-Methyl-3-isobutylxanthine co-treated with Indomethacin co-treated with the compound] results in decreased expression of STAG3L2 mRNA (PMID 28628672)
- [INS protein co-treated with Dexamethasone co-treated with 1-Methyl-3-isobutylxanthine co-treated with Indomethacin co-treated with the compound] results in decreased expression of STAG3 mRNA (PMID 28628672)
- [INS protein co-treated with Dexamethasone co-treated with 1-Methyl-3-isobutylxanthine co-treated with Indomethacin co-treated with the compound] results in decreased expression of STEAP3 mRNA (PMID 28628672)
- [INS protein co-treated with Dexamethasone co-treated with 1-Methyl-3-isobutylxanthine co-treated with Indomethacin co-treated with the compound] results in decreased expression of STMN2 mRNA (PMID 28628672)
- [INS protein co-treated with Dexamethasone co-treated with 1-Methyl-3-isobutylxanthine co-treated with Indomethacin co-treated with the compound] results in decreased expression of STXBP4 mRNA (PMID 28628672)
- [INS protein co-treated with Dexamethasone co-treated with 1-Methyl-3-isobutylxanthine co-treated with Indomethacin co-treated with the compound] results in decreased expression of STXBP5L mRNA (PMID 28628672)
- [INS protein co-treated with Dexamethasone co-treated with 1-Methyl-3-isobutylxanthine co-treated with Indomethacin co-treated with the compound] results in decreased expression of SUGP2 mRNA (PMID 28628672)
- [INS protein co-treated with Dexamethasone co-treated with 1-Methyl-3-isobutylxanthine co-treated with Indomethacin co-treated with the compound] results in decreased expression of SULF1 mRNA (PMID 28628672)
- [INS protein co-treated with Dexamethasone co-treated with 1-Methyl-3-isobutylxanthine co-treated with Indomethacin co-treated with the compound] results in decreased expression of SUN2 mRNA (PMID 28628672)
- [INS protein co-treated with Dexamethasone co-treated with 1-Methyl-3-isobutylxanthine co-treated with Indomethacin co-treated with the compound] results in decreased expression of SVEP1 mRNA (PMID 28628672)
- [INS protein co-treated with Dexamethasone co-treated with 1-Methyl-3-isobutylxanthine co-treated with Indomethacin co-treated with the compound] results in decreased expression of SYNC mRNA (PMID 28628672)
- [INS protein co-treated with Dexamethasone co-treated with 1-Methyl-3-isobutylxanthine co-treated with Indomethacin co-treated with the compound] results in decreased expression of SYNE1 mRNA (PMID 28628672)
- [INS protein co-treated with Dexamethasone co-treated with 1-Methyl-3-isobutylxanthine co-treated with Indomethacin co-treated with the compound] results in decreased expression of SYNJ2 mRNA (PMID 28628672)
- [INS protein co-treated with Dexamethasone co-treated with 1-Methyl-3-isobutylxanthine co-treated with Indomethacin co-treated with the compound] results in decreased expression of TAOK1 mRNA (PMID 28628672)
- [INS protein co-treated with Dexamethasone co-treated with 1-Methyl-3-isobutylxanthine co-treated with Indomethacin co-treated with the compound] results in decreased expression of TARBP2 mRNA (PMID 28628672)
- [INS protein co-treated with Dexamethasone co-treated with 1-Methyl-3-isobutylxanthine co-treated with Indomethacin co-treated with the compound] results in decreased expression of TBC1D9B mRNA (PMID 28628672)
- [INS protein co-treated with Dexamethasone co-treated with 1-Methyl-3-isobutylxanthine co-treated with Indomethacin co-treated with the compound] results in decreased expression of TBX3 mRNA (PMID 28628672)
- [INS protein co-treated with Dexamethasone co-treated with 1-Methyl-3-isobutylxanthine co-treated with Indomethacin co-treated with the compound] results in decreased expression of TCF25 mRNA (PMID 28628672)
- [INS protein co-treated with Dexamethasone co-treated with 1-Methyl-3-isobutylxanthine co-treated with Indomethacin co-treated with the compound] results in decreased expression of TCF7L1 mRNA (PMID 28628672)
- [INS protein co-treated with Dexamethasone co-treated with 1-Methyl-3-isobutylxanthine co-treated with Indomethacin co-treated with the compound] results in decreased expression of TEAD1 mRNA (PMID 28628672)
- [INS protein co-treated with Dexamethasone co-treated with 1-Methyl-3-isobutylxanthine co-treated with Indomethacin co-treated with the compound] results in decreased expression of TESK1 mRNA (PMID 28628672)
- [INS protein co-treated with Dexamethasone co-treated with 1-Methyl-3-isobutylxanthine co-treated with Indomethacin co-treated with the compound] results in decreased expression of TFPI2 mRNA (PMID 28628672)
- [INS protein co-treated with Dexamethasone co-treated with 1-Methyl-3-isobutylxanthine co-treated with Indomethacin co-treated with the compound] results in decreased expression of TIA1 mRNA (PMID 28628672)
- [INS protein co-treated with Dexamethasone co-treated with 1-Methyl-3-isobutylxanthine co-treated with Indomethacin co-treated with the compound] results in decreased expression of TLE1 mRNA (PMID 28628672)
- [INS protein co-treated with Dexamethasone co-treated with 1-Methyl-3-isobutylxanthine co-treated with Indomethacin co-treated with the compound] results in decreased expression of TMEM198B mRNA (PMID 28628672)
- [INS protein co-treated with Dexamethasone co-treated with 1-Methyl-3-isobutylxanthine co-treated with Indomethacin co-treated with the compound] results in decreased expression of TMEM63A mRNA (PMID 28628672)
- [INS protein co-treated with Dexamethasone co-treated with 1-Methyl-3-isobutylxanthine co-treated with Indomethacin co-treated with the compound] results in decreased expression of TNIP2 mRNA (PMID 28628672)
- [INS protein co-treated with Dexamethasone co-treated with 1-Methyl-3-isobutylxanthine co-treated with Indomethacin co-treated with the compound] results in decreased expression of TNKS mRNA (PMID 28628672)
- [INS protein co-treated with Dexamethasone co-treated with 1-Methyl-3-isobutylxanthine co-treated with Indomethacin co-treated with the compound] results in decreased expression of TNXB mRNA (PMID 28628672)
- [INS protein co-treated with Dexamethasone co-treated with 1-Methyl-3-isobutylxanthine co-treated with Indomethacin co-treated with the compound] results in decreased expression of TOP3A mRNA (PMID 28628672)
- [INS protein co-treated with Dexamethasone co-treated with 1-Methyl-3-isobutylxanthine co-treated with Indomethacin co-treated with the compound] results in decreased expression of TPCN1 mRNA (PMID 28628672)
- [INS protein co-treated with Dexamethasone co-treated with 1-Methyl-3-isobutylxanthine co-treated with Indomethacin co-treated with the compound] results in decreased expression of TPM4 mRNA (PMID 28628672)
- [INS protein co-treated with Dexamethasone co-treated with 1-Methyl-3-isobutylxanthine co-treated with Indomethacin co-treated with the compound] results in decreased expression of TPR mRNA (PMID 28628672)
- [INS protein co-treated with Dexamethasone co-treated with 1-Methyl-3-isobutylxanthine co-treated with Indomethacin co-treated with the compound] results in decreased expression of TRAP1 mRNA (PMID 28628672)
- [INS protein co-treated with Dexamethasone co-treated with 1-Methyl-3-isobutylxanthine co-treated with Indomethacin co-treated with the compound] results in decreased expression of TRIM34 mRNA (PMID 28628672)
- [INS protein co-treated with Dexamethasone co-treated with 1-Methyl-3-isobutylxanthine co-treated with Indomethacin co-treated with the compound] results in decreased expression of TRIM38 mRNA (PMID 28628672)
- [INS protein co-treated with Dexamethasone co-treated with 1-Methyl-3-isobutylxanthine co-treated with Indomethacin co-treated with the compound] results in decreased expression of TRIM66 mRNA (PMID 28628672)
- [INS protein co-treated with Dexamethasone co-treated with 1-Methyl-3-isobutylxanthine co-treated with Indomethacin co-treated with the compound] results in decreased expression of TRPM7 mRNA (PMID 28628672)
- [INS protein co-treated with Dexamethasone co-treated with 1-Methyl-3-isobutylxanthine co-treated with Indomethacin co-treated with the compound] results in decreased expression of TRPV1 mRNA (PMID 28628672)
- [INS protein co-treated with Dexamethasone co-treated with 1-Methyl-3-isobutylxanthine co-treated with Indomethacin co-treated with the compound] results in decreased expression of TSPEAR-AS2 mRNA (PMID 28628672)
- [INS protein co-treated with Dexamethasone co-treated with 1-Methyl-3-isobutylxanthine co-treated with Indomethacin co-treated with the compound] results in decreased expression of TST mRNA (PMID 28628672)
- [INS protein co-treated with Dexamethasone co-treated with 1-Methyl-3-isobutylxanthine co-treated with Indomethacin co-treated with the compound] results in decreased expression of TTC17 mRNA (PMID 28628672)
- [INS protein co-treated with Dexamethasone co-treated with 1-Methyl-3-isobutylxanthine co-treated with Indomethacin co-treated with the compound] results in decreased expression of TTC21A mRNA (PMID 28628672)
- [INS protein co-treated with Dexamethasone co-treated with 1-Methyl-3-isobutylxanthine co-treated with Indomethacin co-treated with the compound] results in decreased expression of TTLL3 mRNA (PMID 28628672)
- [INS protein co-treated with Dexamethasone co-treated with 1-Methyl-3-isobutylxanthine co-treated with Indomethacin co-treated with the compound] results in decreased expression of TTPAL mRNA (PMID 28628672)
- [INS protein co-treated with Dexamethasone co-treated with 1-Methyl-3-isobutylxanthine co-treated with Indomethacin co-treated with the compound] results in decreased expression of TUBB3 mRNA (PMID 28628672)
- [INS protein co-treated with Dexamethasone co-treated with 1-Methyl-3-isobutylxanthine co-treated with Indomethacin co-treated with the compound] results in decreased expression of TUBGCP6 mRNA (PMID 28628672)
- [INS protein co-treated with Dexamethasone co-treated with 1-Methyl-3-isobutylxanthine co-treated with Indomethacin co-treated with the compound] results in decreased expression of TUG1 mRNA (PMID 28628672)
- [INS protein co-treated with Dexamethasone co-treated with 1-Methyl-3-isobutylxanthine co-treated with Indomethacin co-treated with the compound] results in decreased expression of TYW5 mRNA (PMID 28628672)
- [INS protein co-treated with Dexamethasone co-treated with 1-Methyl-3-isobutylxanthine co-treated with Indomethacin co-treated with the compound] results in decreased expression of UBAP1L mRNA (PMID 28628672)
- [INS protein co-treated with Dexamethasone co-treated with 1-Methyl-3-isobutylxanthine co-treated with Indomethacin co-treated with the compound] results in decreased expression of UBE2O mRNA (PMID 28628672)
- [INS protein co-treated with Dexamethasone co-treated with 1-Methyl-3-isobutylxanthine co-treated with Indomethacin co-treated with the compound] results in decreased expression of UBE2Q2P1 mRNA (PMID 28628672)
- [INS protein co-treated with Dexamethasone co-treated with 1-Methyl-3-isobutylxanthine co-treated with Indomethacin co-treated with the compound] results in decreased expression of UBXN6 mRNA (PMID 28628672)
- [INS protein co-treated with Dexamethasone co-treated with 1-Methyl-3-isobutylxanthine co-treated with Indomethacin co-treated with the compound] results in decreased expression of UPF3A mRNA (PMID 28628672)
- [INS protein co-treated with Dexamethasone co-treated with 1-Methyl-3-isobutylxanthine co-treated with Indomethacin co-treated with the compound] results in decreased expression of URB1 mRNA (PMID 28628672)
- [INS protein co-treated with Dexamethasone co-treated with 1-Methyl-3-isobutylxanthine co-treated with Indomethacin co-treated with the compound] results in decreased expression of USP10 mRNA (PMID 28628672)
- [INS protein co-treated with Dexamethasone co-treated with 1-Methyl-3-isobutylxanthine co-treated with Indomethacin co-treated with the compound] results in decreased expression of USP41P mRNA (PMID 28628672)
- [INS protein co-treated with Dexamethasone co-treated with 1-Methyl-3-isobutylxanthine co-treated with Indomethacin co-treated with the compound] results in decreased expression of USP42 mRNA (PMID 28628672)
- [INS protein co-treated with Dexamethasone co-treated with 1-Methyl-3-isobutylxanthine co-treated with Indomethacin co-treated with the compound] results in decreased expression of USP6 mRNA (PMID 28628672)
- [INS protein co-treated with Dexamethasone co-treated with 1-Methyl-3-isobutylxanthine co-treated with Indomethacin co-treated with the compound] results in decreased expression of UTP20 mRNA (PMID 28628672)
- [INS protein co-treated with Dexamethasone co-treated with 1-Methyl-3-isobutylxanthine co-treated with Indomethacin co-treated with the compound] results in decreased expression of VASP mRNA (PMID 28628672)
- [INS protein co-treated with Dexamethasone co-treated with 1-Methyl-3-isobutylxanthine co-treated with Indomethacin co-treated with the compound] results in decreased expression of VGLL3 mRNA (PMID 28628672)
- [INS protein co-treated with Dexamethasone co-treated with 1-Methyl-3-isobutylxanthine co-treated with Indomethacin co-treated with the compound] results in decreased expression of VIM mRNA (PMID 28628672)
- [INS protein co-treated with Dexamethasone co-treated with 1-Methyl-3-isobutylxanthine co-treated with Indomethacin co-treated with the compound] results in decreased expression of VOPP1 mRNA (PMID 28628672)
- [INS protein co-treated with Dexamethasone co-treated with 1-Methyl-3-isobutylxanthine co-treated with Indomethacin co-treated with the compound] results in decreased expression of VPS13A mRNA (PMID 28628672)
- [INS protein co-treated with Dexamethasone co-treated with 1-Methyl-3-isobutylxanthine co-treated with Indomethacin co-treated with the compound] results in decreased expression of VPS13B mRNA (PMID 28628672)
- [INS protein co-treated with Dexamethasone co-treated with 1-Methyl-3-isobutylxanthine co-treated with Indomethacin co-treated with the compound] results in decreased expression of VPS39 mRNA (PMID 28628672)
- [INS protein co-treated with Dexamethasone co-treated with 1-Methyl-3-isobutylxanthine co-treated with Indomethacin co-treated with the compound] results in decreased expression of WASH5P mRNA (PMID 28628672)
- [INS protein co-treated with Dexamethasone co-treated with 1-Methyl-3-isobutylxanthine co-treated with Indomethacin co-treated with the compound] results in decreased expression of WDFY3 mRNA (PMID 28628672)
- [INS protein co-treated with Dexamethasone co-treated with 1-Methyl-3-isobutylxanthine co-treated with Indomethacin co-treated with the compound] results in decreased expression of WDR59 mRNA (PMID 28628672)
- [INS protein co-treated with Dexamethasone co-treated with 1-Methyl-3-isobutylxanthine co-treated with Indomethacin co-treated with the compound] results in decreased expression of WDR74 mRNA (PMID 28628672)
- [INS protein co-treated with Dexamethasone co-treated with 1-Methyl-3-isobutylxanthine co-treated with Indomethacin co-treated with the compound] results in decreased expression of WFDC21P mRNA (PMID 28628672)
- [INS protein co-treated with Dexamethasone co-treated with 1-Methyl-3-isobutylxanthine co-treated with Indomethacin co-treated with the compound] results in decreased expression of XPO6 mRNA (PMID 28628672)
- [INS protein co-treated with Dexamethasone co-treated with 1-Methyl-3-isobutylxanthine co-treated with Indomethacin co-treated with the compound] results in decreased expression of YBX1 mRNA (PMID 28628672)
- [INS protein co-treated with Dexamethasone co-treated with 1-Methyl-3-isobutylxanthine co-treated with Indomethacin co-treated with the compound] results in decreased expression of YBX3 mRNA (PMID 28628672)
- [INS protein co-treated with Dexamethasone co-treated with 1-Methyl-3-isobutylxanthine co-treated with Indomethacin co-treated with the compound] results in decreased expression of ZBTB16 mRNA (PMID 28628672)
- [INS protein co-treated with Dexamethasone co-treated with 1-Methyl-3-isobutylxanthine co-treated with Indomethacin co-treated with the compound] results in decreased expression of ZBTB1 mRNA (PMID 28628672)
- [INS protein co-treated with Dexamethasone co-treated with 1-Methyl-3-isobutylxanthine co-treated with Indomethacin co-treated with the compound] results in decreased expression of ZBTB20 mRNA (PMID 28628672)
- [INS protein co-treated with Dexamethasone co-treated with 1-Methyl-3-isobutylxanthine co-treated with Indomethacin co-treated with the compound] results in decreased expression of ZC3H11A mRNA (PMID 28628672)
- [INS protein co-treated with Dexamethasone co-treated with 1-Methyl-3-isobutylxanthine co-treated with Indomethacin co-treated with the compound] results in decreased expression of ZCCHC17 mRNA (PMID 28628672)
- [INS protein co-treated with Dexamethasone co-treated with 1-Methyl-3-isobutylxanthine co-treated with Indomethacin co-treated with the compound] results in decreased expression of ZDHHC21 mRNA (PMID 28628672)
- [INS protein co-treated with Dexamethasone co-treated with 1-Methyl-3-isobutylxanthine co-treated with Indomethacin co-treated with the compound] results in decreased expression of ZFC3H1 mRNA (PMID 28628672)
- [INS protein co-treated with Dexamethasone co-treated with 1-Methyl-3-isobutylxanthine co-treated with Indomethacin co-treated with the compound] results in decreased expression of ZFHX4 mRNA (PMID 28628672)
- [INS protein co-treated with Dexamethasone co-treated with 1-Methyl-3-isobutylxanthine co-treated with Indomethacin co-treated with the compound] results in decreased expression of ZFYVE19 mRNA (PMID 28628672)
- [INS protein co-treated with Dexamethasone co-treated with 1-Methyl-3-isobutylxanthine co-treated with Indomethacin co-treated with the compound] results in decreased expression of ZGPAT mRNA (PMID 28628672)
- [INS protein co-treated with Dexamethasone co-treated with 1-Methyl-3-isobutylxanthine co-treated with Indomethacin co-treated with the compound] results in decreased expression of ZMIZ1 mRNA (PMID 28628672)
- [INS protein co-treated with Dexamethasone co-treated with 1-Methyl-3-isobutylxanthine co-treated with Indomethacin co-treated with the compound] results in decreased expression of ZMYM2 mRNA (PMID 28628672)
- [INS protein co-treated with Dexamethasone co-treated with 1-Methyl-3-isobutylxanthine co-treated with Indomethacin co-treated with the compound] results in decreased expression of ZMYND8 mRNA (PMID 28628672)
- [INS protein co-treated with Dexamethasone co-treated with 1-Methyl-3-isobutylxanthine co-treated with Indomethacin co-treated with the compound] results in decreased expression of ZNF148 mRNA (PMID 28628672)
- [INS protein co-treated with Dexamethasone co-treated with 1-Methyl-3-isobutylxanthine co-treated with Indomethacin co-treated with the compound] results in decreased expression of ZNF195 mRNA (PMID 28628672)
- [INS protein co-treated with Dexamethasone co-treated with 1-Methyl-3-isobutylxanthine co-treated with Indomethacin co-treated with the compound] results in decreased expression of ZNF587 mRNA (PMID 28628672)
- [INS protein co-treated with Dexamethasone co-treated with 1-Methyl-3-isobutylxanthine co-treated with Indomethacin co-treated with the compound] results in decreased expression of ZNF589 mRNA (PMID 28628672)
- [INS protein co-treated with Dexamethasone co-treated with 1-Methyl-3-isobutylxanthine co-treated with Indomethacin co-treated with the compound] results in decreased expression of ZNF638 mRNA (PMID 28628672)
- [INS protein co-treated with Dexamethasone co-treated with 1-Methyl-3-isobutylxanthine co-treated with Indomethacin co-treated with the compound] results in decreased expression of ZNF644 mRNA (PMID 28628672)
- [INS protein co-treated with Dexamethasone co-treated with 1-Methyl-3-isobutylxanthine co-treated with Indomethacin co-treated with the compound] results in decreased expression of ZNF652 mRNA (PMID 28628672)
- [INS protein co-treated with Dexamethasone co-treated with 1-Methyl-3-isobutylxanthine co-treated with Indomethacin co-treated with the compound] results in decreased expression of ZNF660 mRNA (PMID 28628672)
- [INS protein co-treated with Dexamethasone co-treated with 1-Methyl-3-isobutylxanthine co-treated with Indomethacin co-treated with the compound] results in decreased expression of ZNF692 mRNA (PMID 28628672)
- [INS protein co-treated with Dexamethasone co-treated with 1-Methyl-3-isobutylxanthine co-treated with Indomethacin co-treated with the compound] results in decreased expression of ZNF85 mRNA (PMID 28628672)
- [INS protein co-treated with Dexamethasone co-treated with 1-Methyl-3-isobutylxanthine co-treated with Indomethacin co-treated with the compound] results in decreased expression of ZNRF1 mRNA (PMID 28628672)
- [INS protein co-treated with Dexamethasone co-treated with 1-Methyl-3-isobutylxanthine co-treated with Indomethacin co-treated with the compound] results in decreased expression of ZSWIM9 mRNA (PMID 28628672)
- [INS protein co-treated with Dexamethasone co-treated with 1-Methyl-3-isobutylxanthine co-treated with Indomethacin co-treated with the compound] results in decreased expression of ZXDC mRNA (PMID 28628672)
- [INS protein co-treated with Dexamethasone co-treated with 1-Methyl-3-isobutylxanthine co-treated with Indomethacin co-treated with the compound] results in decreased expression of ZYG11B mRNA (PMID 28628672)
- [INS protein co-treated with Dexamethasone co-treated with 1-Methyl-3-isobutylxanthine co-treated with Indomethacin co-treated with the compound] results in decreased expression of ZZEF1 mRNA (PMID 28628672)
- [INS protein co-treated with Dexamethasone co-treated with 1-Methyl-3-isobutylxanthine co-treated with Indomethacin co-treated with the compound] results in increased expression of IRF4 mRNA (PMID 28628672)
- [INS protein co-treated with Dexamethasone co-treated with 1-Methyl-3-isobutylxanthine co-treated with Indomethacin co-treated with the compound] results in increased expression of ISCA1 mRNA (PMID 28628672)
- [INS protein co-treated with Dexamethasone co-treated with 1-Methyl-3-isobutylxanthine co-treated with Indomethacin co-treated with the compound] results in increased expression of ITPK1 mRNA (PMID 28628672)
- [INS protein co-treated with Dexamethasone co-treated with 1-Methyl-3-isobutylxanthine co-treated with Indomethacin co-treated with the compound] results in increased expression of JAZF1 mRNA (PMID 28628672)
- [INS protein co-treated with Dexamethasone co-treated with 1-Methyl-3-isobutylxanthine co-treated with Indomethacin co-treated with the compound] results in increased expression of JDP2 mRNA (PMID 28628672)
- [INS protein co-treated with Dexamethasone co-treated with 1-Methyl-3-isobutylxanthine co-treated with Indomethacin co-treated with the compound] results in increased expression of KCNJ12 mRNA (PMID 28628672)
- [INS protein co-treated with Dexamethasone co-treated with 1-Methyl-3-isobutylxanthine co-treated with Indomethacin co-treated with the compound] results in increased expression of KCTD10 mRNA (PMID 28628672)
- [INS protein co-treated with Dexamethasone co-treated with 1-Methyl-3-isobutylxanthine co-treated with Indomethacin co-treated with the compound] results in increased expression of KIAA1143 mRNA (PMID 28628672)
- [INS protein co-treated with Dexamethasone co-treated with 1-Methyl-3-isobutylxanthine co-treated with Indomethacin co-treated with the compound] results in increased expression of KLF11 mRNA (PMID 28628672)
- [INS protein co-treated with Dexamethasone co-treated with 1-Methyl-3-isobutylxanthine co-treated with Indomethacin co-treated with the compound] results in increased expression of KLHL10 mRNA (PMID 28628672)
- [INS protein co-treated with Dexamethasone co-treated with 1-Methyl-3-isobutylxanthine co-treated with Indomethacin co-treated with the compound] results in increased expression of KPNA6 mRNA (PMID 28628672)
- [INS protein co-treated with Dexamethasone co-treated with 1-Methyl-3-isobutylxanthine co-treated with Indomethacin co-treated with the compound] results in increased expression of KRTCAP2 mRNA (PMID 28628672)
- [INS protein co-treated with Dexamethasone co-treated with 1-Methyl-3-isobutylxanthine co-treated with Indomethacin co-treated with the compound] results in increased expression of LAMTOR5 mRNA (PMID 28628672)
- [INS protein co-treated with Dexamethasone co-treated with 1-Methyl-3-isobutylxanthine co-treated with Indomethacin co-treated with the compound] results in increased expression of LBP mRNA (PMID 28628672)
- [INS protein co-treated with Dexamethasone co-treated with 1-Methyl-3-isobutylxanthine co-treated with Indomethacin co-treated with the compound] results in increased expression of LHFPL2 mRNA (PMID 28628672)
- [INS protein co-treated with Dexamethasone co-treated with 1-Methyl-3-isobutylxanthine co-treated with Indomethacin co-treated with the compound] results in increased expression of LITAF mRNA (PMID 28628672)
- [INS protein co-treated with Dexamethasone co-treated with 1-Methyl-3-isobutylxanthine co-treated with Indomethacin co-treated with the compound] results in increased expression of LNPK mRNA (PMID 28628672)
- [INS protein co-treated with Dexamethasone co-treated with 1-Methyl-3-isobutylxanthine co-treated with Indomethacin co-treated with the compound] results in increased expression of LRRC1 mRNA (PMID 28628672)
- [INS protein co-treated with Dexamethasone co-treated with 1-Methyl-3-isobutylxanthine co-treated with Indomethacin co-treated with the compound] results in increased expression of LRTOMT mRNA (PMID 28628672)
- [INS protein co-treated with Dexamethasone co-treated with 1-Methyl-3-isobutylxanthine co-treated with Indomethacin co-treated with the compound] results in increased expression of LSM14A mRNA (PMID 28628672)
- [INS protein co-treated with Dexamethasone co-treated with 1-Methyl-3-isobutylxanthine co-treated with Indomethacin co-treated with the compound] results in increased expression of LSM5 mRNA (PMID 28628672)
- [INS protein co-treated with Dexamethasone co-treated with 1-Methyl-3-isobutylxanthine co-treated with Indomethacin co-treated with the compound] results in increased expression of LUM mRNA (PMID 28628672)
- [INS protein co-treated with Dexamethasone co-treated with 1-Methyl-3-isobutylxanthine co-treated with Indomethacin co-treated with the compound] results in increased expression of LY96 mRNA (PMID 28628672)
- [INS protein co-treated with Dexamethasone co-treated with 1-Methyl-3-isobutylxanthine co-treated with Indomethacin co-treated with the compound] results in increased expression of LYRM7 mRNA (PMID 28628672)
- [INS protein co-treated with Dexamethasone co-treated with 1-Methyl-3-isobutylxanthine co-treated with Indomethacin co-treated with the compound] results in increased expression of MAGT1 mRNA (PMID 28628672)
- [INS protein co-treated with Dexamethasone co-treated with 1-Methyl-3-isobutylxanthine co-treated with Indomethacin co-treated with the compound] results in increased expression of MANBA mRNA (PMID 28628672)
- [INS protein co-treated with Dexamethasone co-treated with 1-Methyl-3-isobutylxanthine co-treated with Indomethacin co-treated with the compound] results in increased expression of MAOB mRNA (PMID 28628672)
- [INS protein co-treated with Dexamethasone co-treated with 1-Methyl-3-isobutylxanthine co-treated with Indomethacin co-treated with the compound] results in increased expression of MAP2K5 mRNA (PMID 28628672)
- [INS protein co-treated with Dexamethasone co-treated with 1-Methyl-3-isobutylxanthine co-treated with Indomethacin co-treated with the compound] results in increased expression of MCMBP mRNA (PMID 28628672)
- [INS protein co-treated with Dexamethasone co-treated with 1-Methyl-3-isobutylxanthine co-treated with Indomethacin co-treated with the compound] results in increased expression of MDP1 mRNA (PMID 28628672)
- [INS protein co-treated with Dexamethasone co-treated with 1-Methyl-3-isobutylxanthine co-treated with Indomethacin co-treated with the compound] results in increased expression of MEAF6 mRNA (PMID 28628672)
- [INS protein co-treated with Dexamethasone co-treated with 1-Methyl-3-isobutylxanthine co-treated with Indomethacin co-treated with the compound] results in increased expression of MED18 mRNA (PMID 28628672)

Compound: bisphenol S (MeSH C543008)
